glutathione-glutaredoxin redox reactions

Source: MetaCyc pathway diagram

Identifier: GLUT-REDOX-PWY

Processes:
1. a reduced glutaredoxin + a protein disulfide => an oxidized glutaredoxin + a protein dithiol
   catalysed by: GrxC; GrxB
2. an oxidized glutaredoxin + 2 glutathione => GSSG + a reduced glutaredoxin
